# Oxidized putidaredoxin
KEGG compound C03302

Reactions:
Reduced putidaredoxin + (+)-Camphor + Oxygen <=> (+)-exo-5-Hydroxycamphor + Oxidized putidaredoxin + H2O (R03818, EC 1.14.15.1)
(+)-Camphor + Reduced putidaredoxin + Oxygen <=> (+)-6-endo-Hydroxycamphor + Oxidized putidaredoxin + H2O (R10047, EC 1.14.15.10)
Reduced putidaredoxin + NAD+ <=> Oxidized putidaredoxin + NADH + H+ (R10048, EC 1.18.1.5)
(-)-Camphor + Reduced putidaredoxin + Oxygen <=> (-)-3-exo-Hydroxycamphor + Oxidized putidaredoxin + H2O (R13092, EC 1.14.15.1)

Cross-references:
PubChem: 6157
ChEBI: 17673
